UMP biosynthesis via de novo pathway in Actinobacillus pleuropneumoniae serotype 5b (strain L20)

Class: Pyrimidine metabolism

Sub-pathway: orotate from (S)-dihydroorotate (quinone route)
Step 1 of 1: Dihydroorotate dehydrogenase (quinone), gene pyrD (APL_0774), UniProt A3N0D6, EC 1.3.5.2
  (S)-dihydroorotate + a quinone = orotate + a quinol [RHEA:30187]
  Cofactors: FMN
  Location: Cell membrane; Peripheral membrane protein
  Evidence for the pathway: by sequence model

Sub-pathway: UMP from orotate
Step 1 of 2: Orotate phosphoribosyltransferase, gene pyrE (APL_0318), UniProt A3MZ36, EC 2.4.2.10
  orotidine 5'-phosphate + diphosphate = orotate + 5-phospho-alpha-D-ribose 1-diphosphate [RHEA:10380]
  Cofactors: Mg(2+)
  Function: Catalyzes the transfer of a ribosyl phosphate group from 5-phosphoribose 1-diphosphate to orotate, leading to the formation of orotidine monophosphate (OMP).
  Evidence for the pathway: by sequence model
Step 2 of 2: Orotidine 5'-phosphate decarboxylase, gene pyrF (APL_0736), UniProt A3N0A0, EC 4.1.1.23
  orotidine 5'-phosphate + H(+) = UMP + CO2 [RHEA:11596]
  Function: Catalyzes the decarboxylation of orotidine 5'-monophosphate (OMP) to uridine 5'-monophosphate (UMP).
  Evidence for the pathway: by sequence model
